Caption: HDTs within the macrophage. Upon infection of a macrophage by M. tuberculosis, several pathways that may serve as targets for host-directed therapeutics are activated. 1. After binding and uptake of M. tuberculosis (MTB) by macrophages through innate immune receptors (e.g., C-type lectin receptors [CLRs] and Toll-like receptors [TLRs]), the bacilli are taken into a macrophage and contained in phagosomes. Several signaling pathways and molecules, including Rab proteins, IRGM1, and phosphatidylinositol 3-kinase (PI3K), promote maturation of phagosomes and fusion with lysosomes. 2. M. tuberculosis arrests the development of phagolysosomes, preventing their acidification and enabling intracellular survival of M. tuberculosis. 3. Autophagy pathways can be stimulated by M. tuberculosis or other conditions, which leads to autophagosome formation and control of M. tuberculosis growth. 4. Several pathways mediate activation of signaling molecules. TLRs activate key elements of the signaling processes, including AKT, NF-κB, and components of the vitamin D pathway. The lipid-sensing nuclear receptors, LXR, TR4, and PPARγ, bind with RXR to modulate gene expression. HDT targets described in the text are marked in boxes with red shading.
Paper: Host-Directed Therapeutics for Tuberculosis: Can We Harness the Host?. Thomas R. Hawn, et al. Microbiol Mol Biol Rev. 2013 Dec;77(4):608-627. PMC3973381, F1
Pathway figure: HDTs within the macrophage
